Purine nucleoside phosphorylase LACC1 (gene LACC1, UniProt Q8IV20, HMDBP13345); also called Adenosine deaminase LACC1, Fatty acid metabolism-immunity nexus, Guanosine phosphorylase LACC1, Laccase domain-containing protein 1, S-methyl-5'-thioadenosine phosphorylase LACC1

Organism: Homo sapiens
EC: 2.4.2.1, 3.5.4.4, 4.3.3.-, 2.4.2.28
Specific function: Purine nucleoside enzyme that catalyzes the phosphorolysis of adenosine, guanosine and inosine nucleosides, yielding D-ribose 1-phosphate and the respective free bases, adenine, guanine and hypoxanthine (PubMed:31978345). Also catalyzes the phosphorolysis of S-methyl-5'-thioadenosine into adenine and S-methyl-5-thio-alpha-D-ribose 1-phosphate (PubMed:31978345). Also has adenosine deaminase activity (PubMed:31978345). Acts as a regulator of innate immunity in macrophages by modulating the purine nucleotide metabolism, thereby regulating the metabolic function and bioenergetic state of macrophages (PubMed:31978345). Enables a purine nucleotide cycle between adenosine and inosine monophosphate and adenylosuccinate that prevents cytoplasmic acidification and balances the cytoplasmic-mitochondrial redox interface (PubMed:31978345). The purine nucleotide cycle consumes aspartate and releases fumarate in a manner involving fatty acid oxidation and ATP-citrate lyase activity (PubMed:31978345). Participates in pattern recognition receptor (PRR)-induced cytokines in macrophages: associates with the NOD2-signaling complex and promotes optimal NOD2-induced signaling, cytokine secretion and bacterial clearance (PubMed:28593945, PubMed:31875558). Localizes to the endoplasmic reticulum upon PRR stimulation of macrophages and associates with endoplasmic reticulum-stress sensors, promoting the endoplasmic reticulum unfolded protein response (UPR) (PubMed:31875558). Does not show laccase activity (PubMed:27959965, PubMed:31978345).
Domains: Cu-oxidase_4 (PF02578)

Associated metabolites:
D-Ribose 1-phosphate; Laccase

Gene Ontology:
Biological process: regulation of cellular pH; regulation of purine nucleotide metabolic process; positive regulation of cytokine production involved in immune response; pattern recognition receptor signaling pathway; nucleotide-binding oligomerization domain containing 2 signaling pathway; inflammatory response; regulation of inflammatory response; innate immune response
Cellular component: peroxisome; endoplasmic reticulum; nucleus
Molecular function: copper ion binding; adenosine deaminase activity; S-methyl-5-thioadenosine phosphorylase activity; purine-nucleoside phosphorylase activity; guanosine phosphorylase activity

References:
PMID 14702039, PMID 15489334, PMID 15057823, PMID 25220867, PMID 27478939, PMID 27959965, PMID 28593945, PMID 29717096, PMID 31811059, PMID 30872671, PMID 31978345, PMID 31875558